Galactose metabolism in Arabidopsis thaliana
Subsystem of Published model iRS1597, a genome-scale metabolic model of Arabidopsis thaliana. It holds 14 reactions and 16 genes.
The model file names no subsystems; reactions are grouped by the subsystem or pathway that their identifiers have in BiGG, VMH, KEGG or MetaCyc, so a group may be only a fragment of its pathway.

1. UDP-glucose 4-epimerase (R00291_c)
   UDP-D-galactose <=> UDP-glucose  (cytoplasm)
   Genes: UGE1 or UGE3 or RHD1 or UGE2

2. UTP:alpha-D-galactose-1-phosphate uridylyltransferase (R00502_c)
   Diphosphate + UDP-D-galactose <=> UTP + H+ + alpha-D-Galactose 1-phosphate  (cytoplasm)
   Genes: AT5G18200

3. ATP:D-galactose 1-phosphotransferase (R01092_c)
   ADP + 2 H+ + alpha-D-Galactose 1-phosphate <=> ATP + D-Galactose  (cytoplasm)
   Genes: GALK or GalAK

4. melibiose galactohydrolase (R01101_c)
   D-Glucose + D-Galactose => H2O + Melibiose  (cytoplasm)
   Genes: AT3G45940 or AT5G11720 or RSW3 or AT3G56310

5. Raffinose fructohydrolase (R02410_c)
   D-Fructose + Melibiose => H2O + Raffinose  (cytoplasm)
   Genes: (ATBETAFRUCT4 and AT1G62660) or cwINV4 or ATBFRUCT1

6. R05549_c
   D-Galactose + Melibiose => H2O + D-Gal alpha 1->6D-Gal alpha 1->6D-Glucose  (cytoplasm)
   Genes: AT3G56310

7. Raffinose galactohydrolase (R01103_c)
   Sucrose + D-Galactose => H2O + Raffinose  (cytoplasm)
   Genes: AT3G56310

8. Galactosylglycerol galactohydrolase (R01104_c)
   Glycerol + D-Galactose <=> H2O + 3-beta-D-Galactosyl-sn-glycerol  (cytoplasm)
   Genes: AT3G56310

9. Epimelibiose galactohydrolase (R01329_c)
   D-Galactose + D-Mannose <=> H2O + Epimelibiose  (cytoplasm)
   Genes: AT3G56310

10. Lactose galactohydrolase (R01678_c)
   D-Galactose + alpha-D-Glucose => H2O + Lactose  (cytoplasm)

11. Melibiitol galactohydrolase (R02926_c)
   D-Galactose + D-Sorbitol <=> H2O + Melibiitol  (cytoplasm)
   Genes: AT3G56310

12. 1-alpha-D-Galactosyl-myo-inositol:sucrose (R02411_c)
   Sucrose + alpha-D-Galactosyl-(1->3)-1D-myo-inositol => myo-Inositol + Raffinose  (cytoplasm)

13. 1-alpha-D-galactosyl-myo-inositol:raffinose galactosyltransferase (R06042_c)
   Raffinose + Galactinol <=> myo-Inositol + Stachyose  (cytoplasm)
   Genes: SIP1

14. Stachyose fructohydrolase (R03635_c)
   H2O + Stachyose => D-Fructose + D-Gal alpha 1->6D-Gal alpha 1->6D-Glucose  (cytoplasm)
   Genes: (ATBETAFRUCT4 and AT1G62660) or cwINV4 or ATBFRUCT1

Genes: UGE1, UGE3, RHD1, UGE2, AT5G18200, GALK, GalAK, AT3G45940, AT5G11720, RSW3, AT3G56310, ATBETAFRUCT4, AT1G62660, cwINV4, ATBFRUCT1, SIP1